Exchange in Escherichia coli O157:H7 str. EC4115
Subsystem of iECH74115_1262, a genome-scale metabolic model of Escherichia coli O157:H7 str. EC4115. It holds 7 reactions and 5 genes.

1. Glutathione peridoxase (GTHPi_copy2), EC 1.11.1.9
   2 Reduced glutathione + Hydrogen peroxide → Oxidized glutathione + 2 H2O  (cytosol)
   Genes: btuE [ECH74115_2428]

2. O-acetyl-L-serine sulfhydrylase (SLCYSS), EC 2.5.1.47
   O-Acetyl-L-serine + Thiosulfate → Acetate + S-Sulfo-L-cysteine  (cytosol)
   Genes: cysM [ECH74115_3651]

3. Agmatine/putrescine antiporter (periplasm) (AGMPTRCtpp)
   Agmatine [periplasm] + Putrescine [cytosol] ⇌ Agmatine [cytosol] + Putrescine [periplasm]
   Genes: pheP [ECH74115_0657]

4. Diguanylate cyclase (DGUNC)
   2 GTP → Cyclic diguanosine monophosphate + 2 Diphosphate  (cytosol)
   Genes: lsrD [ECH74115_2128] or lsrC [ECH74115_2127]

5. Glycolate oxidase (GLYCTO4)
   2-Demethylmenaquinone 8 + Glycolate → 2-Demethylmenaquinol 8 + Glyoxylate  (cytosol)

6. Glycolate oxidase (GLYCTO3)
   Glycolate + Menaquinone 8 → Glyoxylate + Menaquinol 8  (cytosol)

7. Glycolate oxidase (GLYCTO2)
   Glycolate + Ubiquinone-8 → Glyoxylate + Ubiquinol-8  (cytosol)